BRIX1 (BRX1, biogenesis of ribosomes, homolog (S. cerevisiae))
Signalling relations curated in SPIKE. Organism: Homo sapiens.

Interacts with: UNC119 (IP) [PMID 16169070]; CNBP (Y2H) [PMID 17145710, 17353931]; UBE2D1 (Y2H) [PMID 19549727]; UBE2D3 (Y2H) [PMID 19549727]; LYAR (IP) [PMID 17353931]; CDC42BPB (Y2H) [PMID 17145710, 17353931]; UBA2 (Y2H) [PMID 16169070]; SETDB1 (IP) [PMID 16169070]; CD48 (IP) [PMID 16169070]